Source: MiMeDB, the Microbial Metabolites Database

## Reactions (main precursor => main product)
p-Aminobenzoic acid => 7,8-Dihydropteroic acid; enzyme: Dihydropteroate synthase; found in 1 microbe, among them Escherichia coli; source PathBank
L-Glutamine => L-Glutamic acid; enzyme: Aminodeoxychorismate synthase component 2; found in 1 microbe, among them Escherichia coli; source PathBank
L-Glutamic acid => 7,8-dihydrofolate monoglutamate; enzyme: Dihydrofolate synthase/folylpolyglutamate synthase; found in 1 microbe, among them Escherichia coli; source PathBank
L-Glutamine => L-Glutamic acid; enzyme: Phosphoribosylformylglycinamidine synthase; found in 1 microbe, among them Escherichia coli; source PathBank
Hydrogen carbonate => N5-Carboxyaminoimidazole ribonucleotide; enzyme: N5-carboxyaminoimidazole ribonucleotide synthase; found in 1 microbe, among them Escherichia coli; source PathBank
L-Aspartic acid => SAICAR; enzyme: Phosphoribosylaminoimidazole-succinocarboxamide synthase; found in 1 microbe, among them Escherichia coli; source PathBank
N10-Formyl-THF => FAICAR; enzyme: Bifunctional purine biosynthesis protein PurH; found in 1 microbe, among them Escherichia coli; source PathBank
FAICAR => Inosinic acid; enzyme: Bifunctional purine biosynthesis protein PurH; found in 1 microbe, among them Escherichia coli; source PathBank
L-Aspartic acid => Guanosine diphosphate; enzyme: Adenylosuccinate synthetase; found in 1 microbe, among them Escherichia coli; source PathBank
L-Glutamine => L-Glutamic acid; enzyme: GMP synthase [glutamine-hydrolyzing]; found in 1 microbe, among them Escherichia coli; source PathBank
Hydrogen Ion => Hydrogen Ion; enzyme: ATP synthase epsilon chain; found in 1 microbe, among them Escherichia coli; source PathBank
Hydrogen sulfide => Acetic acid; enzyme: Cysteine synthase A; found in 1 microbe, among them Escherichia coli; source PathBank
Hydroxymethylbilane => Uroporphyrinogen III; enzyme: Uroporphyrinogen-III synthase; found in 1 microbe, among them Escherichia coli; source PathBank
Precorrin-2 => Sirohydrochlorin; enzyme: Siroheme synthase; found in 1 microbe, among them Escherichia coli; source PathBank
Propionic acid => Propionyl-CoA; enzyme: Acetyl-coenzyme A synthetase; found in 1 microbe, among them Escherichia coli; source PathBank
Amylose => Amylose; enzyme: Glycogen synthase; found in 1 microbe, among them Escherichia coli; source PathBank
Glucose 6-phosphate => Uridine 5'-diphosphate; enzyme: Trehalose-6-phosphate synthase; found in 1 microbe, among them Escherichia coli; source PathBank
L-Glutamine => L-Glutamic acid; enzyme: CTP synthase; found in 1 microbe, among them Escherichia coli; source PathBank
dUMP => Dihydrofolic acid; enzyme: Thymidylate synthase; found in 1 microbe, among them Escherichia coli; source PathBank
Glycerol 3-phosphate => Cytidine monophosphate; enzyme: CDP-diacylglycerol--glycerol-3-phosphate 3-phosphatidyltransferase; found in 1 microbe, among them Escherichia coli; source PathBank
Pyruvic acid => Phosphoenolpyruvic acid; enzyme: Phosphoenolpyruvate synthase; found in 1 microbe, among them Escherichia coli; source PathBank
D-Glyceraldehyde 3-phosphate => 1-Deoxy-D-xylulose 5-phosphate; enzyme: 1-deoxy-D-xylulose-5-phosphate synthase; found in 1 microbe, among them Escherichia coli; source PathBank
2-Phospho-4-(cytidine 5'-diphospho)-2-C-methyl-D-erythritol => Cytidine monophosphate; enzyme: 2-C-methyl-D-erythritol 2,4-cyclodiphosphate synthase; found in 1 microbe, among them Escherichia coli; source PathBank
2-C-Methyl-D-erythritol-2,4-cyclodiphosphate => 1-Hydroxy-2-methyl-2-(E)-butenyl 4-diphosphate; enzyme: 4-hydroxy-3-methylbut-2-en-1-yl diphosphate synthase (flavodoxin); found in 1 microbe, among them Escherichia coli; source PathBank
Dimethylallylpyrophosphate => Geranyl-PP; enzyme: Farnesyl diphosphate synthase; found in 1 microbe, among them Escherichia coli; source PathBank
Geranyl-PP => Farnesyl pyrophosphate; enzyme: Farnesyl diphosphate synthase; found in 1 microbe, among them Escherichia coli; source PathBank
Farnesyl pyrophosphate => di-trans,octa-cis-undecaprenyl diphosphate; enzyme: Ditrans,polycis-undecaprenyl-diphosphate synthase ((2E,6E)-farnesyl-diphosphate specific); found in 1 microbe, among them Escherichia coli; source PathBank
Farnesyl pyrophosphate => Octaprenyl diphosphate; enzyme: Octaprenyl diphosphate synthase; found in 1 microbe, among them Escherichia coli; source PathBank
PG(18:1(9Z)/18:1(9Z)) => Glycerol; enzyme: Cardiolipin synthase A; found in 1 microbe, among them Escherichia coli; source PathBank
PE(14:0/16:0) => Ethanolamine; enzyme: Cardiolipin synthase C; found in 1 microbe, among them Escherichia coli; source PathBank
PG(14:0/14:0) => Ethanolamine; enzyme: Cardiolipin synthase C; found in 1 microbe, among them Escherichia coli; source PathBank
PE(16:0/16:1(9Z)) => Ethanolamine; enzyme: Cardiolipin synthase C; found in 1 microbe, among them Escherichia coli; source PathBank
PG(16:1(9Z)/16:1(9Z)) => Ethanolamine; enzyme: Cardiolipin synthase C; found in 1 microbe, among them Escherichia coli; source PathBank
PE(16:0/17:0cycw7c) => Ethanolamine; enzyme: Cardiolipin synthase C; found in 1 microbe, among them Escherichia coli; source PathBank
PE(16:0/18:1(9Z)) => Ethanolamine; enzyme: Cardiolipin synthase C; found in 1 microbe, among them Escherichia coli; source PathBank
PE(16:1(9Z)/16:0) => Ethanolamine; enzyme: Cardiolipin synthase C; found in 1 microbe, among them Escherichia coli; source PathBank
PE(16:1(9Z)/16:1(9Z)) => Ethanolamine; enzyme: Cardiolipin synthase C; found in 1 microbe; source PathBank
PE(16:1(9Z)/18:1(9Z)) => Ethanolamine; enzyme: Cardiolipin synthase C; found in 1 microbe, among them Escherichia coli; source PathBank
PG(14:0/16:1(9Z)) => Ethanolamine; enzyme: Cardiolipin synthase C; found in 1 microbe, among them Escherichia coli; source PathBank
PG(16:0/18:1(9Z)) => Glycerol; enzyme: Cardiolipin synthase A; found in 1 microbe, among them Escherichia coli; source PathBank
PG(16:1(9Z)/18:1(9Z)) => Glycerol; enzyme: Cardiolipin synthase A; found in 1 microbe, among them Escherichia coli; source PathBank
PG(14:0/14:0) => Ethanolamine; enzyme: Cardiolipin synthase C; found in 1 microbe; source PathBank
PG(14:0/18:1(9Z)) => Ethanolamine; enzyme: Cardiolipin synthase C; found in 1 microbe, among them Escherichia coli; source PathBank
PG(19:0cycv8c/14:0) => Ethanolamine; enzyme: Cardiolipin synthase C; found in 1 microbe, among them Escherichia coli; source PathBank
PE(19:iso/16:0) => Ethanolamine; enzyme: Cardiolipin synthase C; found in 1 microbe, among them Escherichia coli; source PathBank
PG(16:0/14:0) => Ethanolamine; enzyme: Cardiolipin synthase C; found in 1 microbe, among them Escherichia coli; source PathBank
PG(16:1(9Z)/14:0) => Ethanolamine; enzyme: Cardiolipin synthase C; found in 1 microbe, among them Escherichia coli; source PathBank
PG(14:0/17:0cycw7c) => Ethanolamine; enzyme: Cardiolipin synthase C; found in 1 microbe, among them Escherichia coli; source PathBank
Adenosyl cobinamide => adenosylcobinamide phosphate; enzyme: Bifunctional adenosylcobalamin biosynthesis protein CobU; found in 1 microbe; source PathBank
Guanosine triphosphate => Adenosylcobinamide-GDP; enzyme: Bifunctional adenosylcobalamin biosynthesis protein CobU; found in 1 microbe, among them Escherichia coli; source PathBank
Thiosulfate => Acetic acid; enzyme: Cysteine synthase B; found in 1 microbe; source PathBank
Cyclic pyranopterin monophosphate => Molybdopterin; enzyme: Molybdopterin synthase sulfur carrier subunit; found in 1 microbe, among them Escherichia coli; source PathBank
Putrescine => Spermidine; enzyme: Polyamine aminopropyltransferase; found in 1 microbe, among them Escherichia coli; source PathBank
L-Tyrosine => L-Methionine; enzyme: 2-iminoacetate synthase; found in 1 microbe, among them Escherichia coli; source PathBank
7,8-dihydroneopterin 3'-triphosphate => Acetaldehyde; enzyme: 6-carboxy-5,6,7,8-tetrahydropterin synthase; found in 1 microbe, among them Escherichia coli; source PathBank
7-Deaza-7-carboxyguanine => 7-Cyano-7-carbaguanine; enzyme: 7-cyano-7-deazaguanine synthase; found in 1 microbe, among them Escherichia coli; source PathBank
Oxoglutaric acid => 2-Succinyl-5-enolpyruvyl-6-hydroxy-3-cyclohexene-1-carboxylate; enzyme: 2-succinyl-5-enolpyruvyl-6-hydroxy-3-cyclohexene-1-carboxylate synthase; found in 1 microbe, among them Escherichia coli; source PathBank
2-Succinyl-5-enolpyruvyl-6-hydroxy-3-cyclohexene-1-carboxylate => (1R,6R)-6-Hydroxy-2-succinylcyclohexa-2,4-diene-1-carboxylate; enzyme: 2-succinyl-6-hydroxy-2,4-cyclohexadiene-1-carboxylate synthase; found in 1 microbe, among them Escherichia coli; source PathBank
(1R,6R)-6-Hydroxy-2-succinylcyclohexa-2,4-diene-1-carboxylate => 2-Succinylbenzoate; enzyme: o-succinylbenzoate synthase; found in 1 microbe, among them Escherichia coli; source PathBank
2-Succinylbenzoyl-CoA => 1,4-Dihydroxy-2-naphthoyl-CoA; enzyme: 1,4-dihydroxy-2-naphthoyl-CoA synthase; found in 1 microbe, among them Escherichia coli; source PathBank
2,3-dihydroxybenzoic acid => (2,3-Dihydroxybenzoyl)adenylic acid; enzyme: Enterobactin synthase component B; found in 1 microbe, among them Escherichia coli; source PathBank
PG(10:0/10:0(3-OH)) => Glycerol; enzyme: Cardiolipin synthase A; found in 1 microbe, among them Escherichia coli; source PathBank
PG(12:0(3-OH)/10:0(3-OH)) => Glycerol; enzyme: Cardiolipin synthase A; found in 1 microbe, among them Escherichia coli; source PathBank
PG(12:0/10:0(3-OH)) => Glycerol; enzyme: Cardiolipin synthase A; found in 1 microbe, among them Escherichia coli; source PathBank
PG(10:0(3-OH)/15:0cyclo) => Glycerol; enzyme: Cardiolipin synthase A; found in 1 microbe, among them Escherichia coli; source PathBank
PG(16:0/10:0(3-OH)) => Glycerol; enzyme: Cardiolipin synthase A; found in 1 microbe, among them Escherichia coli; source PathBank
PG(16:1(9Z)/10:0(3-OH)) => Glycerol; enzyme: Cardiolipin synthase A; found in 1 microbe, among them Escherichia coli; source PathBank
PG(10:0(3-OH)/17:0cycw7c) => Glycerol; enzyme: Cardiolipin synthase A; found in 1 microbe, among them Escherichia coli; source PathBank
PG(10:0(3-OH)/19:0cycv8c) => Glycerol; enzyme: Cardiolipin synthase A; found in 1 microbe, among them Escherichia coli; source PathBank
PG(10:0(3-OH)/19:iso) => Glycerol; enzyme: Cardiolipin synthase A; found in 1 microbe, among them Escherichia coli; source PathBank
PG(10:0(3-OH)/10:0) => Glycerol; enzyme: Cardiolipin synthase A; found in 1 microbe, among them Escherichia coli; source PathBank

Reaction type: Synthesis